A KEGG ortholog group

[Functional classification]
KEGG Orthology (KO) > Not Included in Pathway or Brite > Unclassified: signaling and cellular processes > Others

The ortholog described above: vitelline membrane outer layer protein 1
KEGG ortholog K25745
Symbol: VMO1

[Genes in model organisms]
Homo sapiens (human): VMO1
Mus musculus (house mouse): Vmo1
Caenorhabditis elegans (nematode): vmo-1, Y40B10B.1, Y54E2A.9, txt-3
Rattus norvegicus (rat): Vmo1
Danio rerio (zebrafish): vmo1a, vmo1b

[References]
Lim W and Song G. Differential expression of vitelline membrane outer layer protein 1: hormonal regulation of expression in the oviduct and in ovarian carcinomas from laying hens. Mol Cell Endocrinol 399:250-8 (2015) doi:10.1016/j.mce.2014.10.015
Uyeda A et al. Cloning and sequencing of hen magnum cDNAs encoding vitelline membrane outer layer protein I (VMO-I). Gene 144:311-2 (1994) PMID:8039720
